A KEGG reference pathway (all organisms)

Interactions and regulation:
PRL activates PRLR.
PRLR activates JAK2.
JAK2 activates SHC1 group (SHC1, SHC2, SHC3, SHC4).
SHC1 group activates SRC and GRB2.
SRC activates PIK3CA_B_D/PIK3R1_2_3.
PIK3CA_B_D/PIK3R1_2_3 activates Phosphatidylinositol-3,4,5-trisphosphate.
Phosphatidylinositol-3,4,5-trisphosphate activates AKT.
AKT inhibits FOXO3 by phosphorylation.
FOXO3 induces expression of galT.
GRB2 activates SOS.
SOS activates HRAS/KRAS/NRAS.
HRAS/KRAS/NRAS activates RAF1 and JNK.
JNK activates P38.
P38 activates ERK.
ERK indirectly activates FOS.
FOS induces expression of CCND1.
RAF1 activates MAP2K1/MAP2K2 by phosphorylation.
RAF1 activates PIK3CA_B_D/PIK3R1_2_3.
RAF1 activates Phosphatidylinositol-3,4,5-trisphosphate.
AKT inhibits GSK3B by phosphorylation.
GSK3B inhibits CCND1 by phosphorylation.
MAP2K1/MAP2K2 activates ERK by phosphorylation.
JAK2 activates STAT1 group (STAT1, STAT3, STAT5A, STAT5B).
STAT1 group induces expression of CCND1, CISH, TNFSF11, WAP, ELF5, CSN2, LHCGR, ESR1/ESR2, IRF1, TH, PRLR, SLC2A2, GCK, CCND2 and INS.
CISH inhibits PRLR.
SOCS1 group (SOCS1, SOCS2, SOCS3, SOCS4, SOCS5, SOCS6_7) inhibits JAK2 and STAT1 group.
TNFSF11 activates TNFRSF11A.
TNFRSF11A indirectly activates NFKB1/RELA.
NFKB1/RELA induces expression of CCND1.
CGA/LHB activates LHCGR.
LHCGR indirectly activates CYP17A.

Orthologs on the map:
tyrosine 3-monooxygenase (TH, K00501) [EC 1.14.16.2]: human TH
steroid 17alpha-monooxygenase / 17alpha-hydroxyprogesterone deacetylase (CYP17A, K00512) [EC 1.14.14.19, 1.14.14.32]: human CYP17A1
phosphatidylinositol-4,5-bisphosphate 3-kinase catalytic subunit alpha/beta/delta (PIK3CA_B_D, K00922) [EC 2.7.1.153]: human PIK3CA, PIK3CB, PIK3CD, PIK3CG
UDPglucose--hexose-1-phosphate uridylyltransferase (galT, GALT, K00965) [EC 2.7.7.12]: human GALT; budding yeast GAL7; E. coli galT
nuclear factor NF-kappa-B p105 subunit (NFKB1, K02580): human NFKB1
phosphoinositide-3-kinase regulatory subunit alpha/beta/delta (PIK3R1_2_3, K02649): human P3R3URF-PIK3R3, PIK3R5, PIK3R1, PIK3R2, PIK3R3
GTPase HRas (HRAS, K02833): human HRAS
glycogen synthase kinase 3 beta (GSK3B, K03083) [EC 2.7.11.26]: human GSK3B
son of sevenless (SOS, K03099): human SOS1, SOS2; budding yeast CDC25
lutropin-choriogonadotropic hormone receptor (LHCGR, K04248): human LHCGR
growth factor receptor-bound protein 2 (GRB2, K04364): human GRB2
RAF proto-oncogene serine/threonine-protein kinase (RAF1, K04366) [EC 2.7.11.1]: human RAF1
mitogen-activated protein kinase kinase 1 (MAP2K1, MEK1, K04368) [EC 2.7.12.2]: human MAP2K1
mitogen-activated protein kinase kinase 2 (MAP2K2, MEK2, K04369) [EC 2.7.12.2]: human MAP2K2
mitogen-activated protein kinase 1/3 (ERK, MAPK1_3, K04371) [EC 2.7.11.24]: human MAPK1, MAPK3; budding yeast FUS3, KSS1
proto-oncogene protein c-fos (FOS, K04379): human FOS
mitogen-activated protein kinase 8/9/10 (c-Jun N-terminal kinase) (JNK, K04440) [EC 2.7.11.24]: human MAPK8, MAPK9, MAPK10
p38 MAP kinase (P38, K04441) [EC 2.7.11.24]: human MAPK14, MAPK11, MAPK13, MAPK12; budding yeast HOG1
Janus kinase 2 (JAK2, K04447) [EC 2.7.10.2]: human JAK2
RAC serine/threonine-protein kinase (AKT, K04456) [EC 2.7.11.1]: human AKT3, AKT1, AKT2
G1/S-specific cyclin-D1 (CCND1, K04503): human CCND1
insulin (INS, K04526): human INS
signal transducer and activator of transcription 3 (STAT3, K04692): human STAT3
suppressor of cytokine signaling 1 (SOCS1, JAB, K04694): human SOCS1
suppressor of cytokine signaling 2 (SOCS2, CIS2, K04695): human SOCS2
suppressor of cytokine signaling 3 (SOCS3, CIS3, K04696): human SOCS3
suppressor of cytokine signaling 4 (SOCS4, K04697): human SOCS4
suppressor of cytokine signaling 5 (SOCS5, K04698): human SOCS5
suppressor of cytokine signaling 6/7 (SOCS6_7, K04699): human SOCS7, SOCS6
cytokine inducible SH2-containing protein (CISH, K04701): human CISH
transcription factor p65 (RELA, K04735): human RELA
prolactin receptor (PRLR, K05081): human PRLR
tumor necrosis factor receptor superfamily member 11A (TNFRSF11A, RANK, K05147): human TNFRSF11A
prolactin (PRL, K05439): human PRL
tumor necrosis factor ligand superfamily member 11 (TNFSF11, RANKL, K05473): human TNFSF11
tyrosine-protein kinase Src (SRC, K05704) [EC 2.7.10.2]: human SRC
SHC-transforming protein 1 (SHC1, K06279): human SHC2, SHC4, SHC3, SHC1
MFS transporter, SP family, solute carrier family 2 (facilitated glucose transporter), member 2 (SLC2A2, GLUT2, K07593): human SLC2A2
GTPase KRas (KRAS, KRAS2, K07827): human KRAS; budding yeast RAS2, RAS1
GTPase NRas (NRAS, K07828): human NRAS
lutropin subunit beta (LHB, K08521): human LHB
glycoprotein hormones alpha chain (CGA, K08522): human CGA
estrogen receptor alpha (ESR1, NR3A1, K08550): human ESR1
estrogen receptor beta (ESR2, NR3A2, K08551): human ESR2
forkhead box protein O3 (FOXO3, K09408): human FOXO3
interferon regulatory factor 1 (IRF1, K09444): human IRF1
G1/S-specific cyclin-D2 (CCND2, K10151): human CCND2
signal transducer and activator of transcription 1 (STAT1, K11220): human STAT1
signal transducer and activator of transcription 5A (STAT5A, K11223): human STAT5A
signal transducer and activator of transcription 5B (STAT5B, K11224): human STAT5B
glucokinase (GCK, K12407) [EC 2.7.1.2]: human GCK
E74-like factor 5 (ELF5, K17101): human ELF5
whey acidic protein (WAP, K17106)
beta-casein (CSN2, K17107): human CSN2
SHC-transforming protein 2 (SHC2, K17447): human SHC2
SHC-transforming protein 3 (SHC3, K17448): human SHC3
SHC-transforming protein 4 (SHC4, K17449): human SHC4

Compounds:
ATP (C00002)
D-Glucose (C00031)
L-Tyrosine (C00082)
D-Glucose 6-phosphate (C00092)
Androstenedione (C00280)
3,4-Dihydroxy-L-phenylalanine (C00355)
Progesterone (C00410)
Estrone (C00468)
Estradiol-17beta (C00951)
Dopamine (C03758)
Phosphatidylinositol-3,4,5-trisphosphate (C05981)

Name of this pathway: Prolactin signaling pathway
KEGG reference pathway map04917
Class: Organismal Systems > Endocrine system

Prolactin (PRL) is a polypeptide hormone known to be involved in a wide range of biological functions including osmoregulation, lactation, reproduction, growth and development, endocrinology and metabolism, brain and behavior, and immunomodulation. PRL mediates its action through PRLR, a transmembrane protein of the hematopoietin cytokine receptor superfamily. At the protein level, the long PRLR isoform (long-R) and several short PRLR isoforms (short-R) have been detected. Acting through the long-R, PRL activates many signaling cascades including Jak2/Stat, the major cascade, Src kinase, phosphatidylinositol-3-kinase (PI3K)/AKT, and mitogen-activated protein kinase (MAPK) pathways. PRL cannot activate Jak2/Stat5 through the short-R, but can activate pathways including MAPK and PI3K pathways.

Network elements (human):
PRL-JAK-STAT signaling pathway (N00920)

Related pathways:
MAPK signaling pathway (map04010)
PI3K-Akt signaling pathway (map04151)
JAK-STAT signaling pathway (map04630)
Dopaminergic synapse (map04728)
Insulin secretion (map04911)
Ovarian steroidogenesis (map04913)
Estrogen signaling pathway (map04915)

Cross-references:
GO: 0038161

References:
Binart N et al. Impact of prolactin receptor isoforms on reproduction. Trends Endocrinol Metab 21:362-8 (2010) doi:10.1016/j.tem.2010.01.008
Bachelot A and Binart N. Reproductive role of prolactin. Reproduction 133:361-9 (2007) doi:10.1530/REP-06-0299
Hennighausen L and Robinson GW. Information networks in the mammary gland. Nat Rev Mol Cell Biol 6:715-25 (2005) doi:10.1038/nrm1714
Bouilly J et al. Prolactin signaling mechanisms in ovary. Mol Cell Endocrinol 356:80-7 (2012) doi:10.1016/j.mce.2011.05.004
Oakes SR et al. Prolactin regulation of mammary gland development. J Mammary Gland Biol Neoplasia 13:13-28 (2008) doi:10.1007/s10911-008-9069-5
Frasor J and Gibori G. Prolactin regulation of estrogen receptor expression. Trends Endocrinol Metab 14:118-23 (2003) doi:10.1016/S1043-2760(03)00030-4
Bole-Feysot C et al. Prolactin (PRL) and its receptor: actions, signal transduction pathways and phenotypes observed in PRL receptor knockout mice. Endocr Rev 19:225-68 (1998) PMID:9626554
Weinhaus AJ et al. Regulation of glucokinase in pancreatic islets by prolactin: a mechanism for increasing glucose-stimulated insulin secretion during pregnancy. J Endocrinol 193:367-81 (2007) doi:10.1677/JOE-07-0043
Grattan DR and Kokay IC. Prolactin: a pleiotropic neuroendocrine hormone. J Neuroendocrinol 20:752-63 (2008) doi:10.1111/j.1365-2826.2008.01736.x
Yu-Lee LY et al. Lactogenic hormone signal transduction. Biol Reprod 58:295-301 (1998) PMID:9475379
Tam SP et al. Tissue-specific induction of SOCS gene expression by PRL. Endocrinology 142:5015-26 (2001) doi:10.1210/endo.142.11.8466
Halperin J et al. Prolactin signaling through the short form of its receptor represses forkhead transcription factor FOXO3 and its target gene galt causing a severe ovarian defect. Mol Endocrinol 22:513-22 (2008) doi:10.1210/me.2007-0399
Sakamoto K et al. The Janus kinase 2 is required for expression and nuclear accumulation of cyclin D1 in proliferating mammary epithelial cells. Mol Endocrinol 21:1877-92 (2007) doi:10.1210/me.2006-0316
Oakes SR et al. The alveolar switch: coordinating the proliferative cues and cell fate decisions that drive the formation of lobuloalveoli from ductal epithelium. Breast Cancer Res 8:207 (2006) doi:10.1186/bcr1411
PubMed ids linked to this entry: 11606470, 12670737, 16231422, 16677418, 17307904, 17519353, 17535875, 17975019, 18219564, 18601698, 20149678, 21664429, 9626554, 9475379
